NtrC regulon
Vibrio splendidus LGP32, RegPrecise 3

Biological process: Nitrogen assimilation
Effector: Phosphorylated NtrB, signal histidine kinase
Regulator family: Fis
Regulator locus tag: VS_0118
Regulog: NtrC - Vibrionales
Regulator type: Transcription factor
Regulation mode: activator (repressor)
Size: 6 genes in 4 operons
Method: comparative genomics reconstruction; positions are relative to the first gene's start codon

Regulated operons:
Operon amtB2
  Site: CGCATCAATATGGTGCA at -138 (score 5.5)
  amtB2 (VS_1481): Ammonium transporter
Operon ntrB-ntrC
  Site: CGCACCAATTTGGTGCA at -48 (score 5.8)
  ntrB (VS_0119): Nitrogen regulation protein NR(II) (EC 2.7.3.-)
  ntrC (VS_0118): Nitrogen regulation protein NR(I), Fis family
Operon glnK-amtB
  Site: CGCACCATATTGGTGCG at -143 (score 5.8)
  glnK (VS_2520): Nitrogen regulatory protein P-II
  amtB (VS_2519): Ammonium transporter
Operon glnA
  Site: TGCACCAATACCGTGCA at -219 (score 5.2)
  glnA (VS_0121): Glutamine synthetase type I (EC 6.3.1.2)
